Curated chemical-gene interactions, Comparative Toxicogenomics Database
Organism: Rattus norvegicus

The compound results in increased expression of protein:
- Adipoq, Fas, Faslg, Havcr1, Inhba, Tnf, Tnfsf10 (PMID 25629042)

The compound results in increased expression of mRNA:
- Cyp3a2 (PMID 22792809)

The compound results in decreased expression of mRNA:
- Mt1a (PMID 28536007)

Effects on cell and tissue processes:
- the compound results in increased apoptotic process, in Kidney Tubules (PMID 25629042)
- the compound results in increased leukocyte migration involved in inflammatory response, in Kidney Tubules (PMID 25629042)

Compound: cinnabar (MeSH C034211)
